2',5'-dihydroxychalcone
Homo sapiens, Comparative Toxicogenomics Database, MeSH C107497

Interactions in context:
- 2',5'-dihydroxychalcone promotes the reaction [ABCG2 protein results in increased export of Glutathione] (PMID 20332504)
- ABCG2 protein results in increased susceptibility to 2',5'-dihydroxychalcone (PMID 20332504)
- UGT1A1 protein results in increased glucuronidation of 2',5'-dihydroxychalcone (PMID 14557274)
- UGT1A10 protein results in increased glucuronidation of 2',5'-dihydroxychalcone (PMID 14557274)
- UGT1A7 protein results in increased glucuronidation of 2',5'-dihydroxychalcone (PMID 14557274)
- UGT1A8 protein results in increased glucuronidation of 2',5'-dihydroxychalcone (PMID 14557274)
- UGT1A9 protein results in increased glucuronidation of 2',5'-dihydroxychalcone (PMID 14557274)

Effects on cell and tissue processes:
- 2',5'-dihydroxychalcone results in increased glutathione transport, in Epithelial Cells, Cell Line (PMID 20332504)
- [2',5'-dihydroxychalcone results in increased glutathione transport] which results in increased export of Glutathione, in Epithelial Cells, Cell Line (PMID 20332504)
